Reaction: hydrogen sulfide (MNXM1366460) [side 1] + 3 MK-8 (MNXM1370053) [side 2] + 3 H2O (WATER) [side 1] = 3 Menaquinol 8 (MNXM1368769) [side 2] + H(+) (MNXM1) [side 2] + sulfite (MNXM726339) [side 1]
Mass and charge balanced. Transport between compartments.

The same reaction in each source database:
- BiGG: 3 Menaquinone 8 [cytosol] + 3 H2O H2O [periplasm] + Hydrogen sulfide [periplasm] = 3 Menaquinol 8 [cytosol] + 2 H+ [periplasm] + Sulfite [periplasm]

Names: Sulfite reductase (menaquinol) periplasmic

Source identifiers: BiGG SULR2pp
MetaNetX MNXR104651
